Deoxybrevianamide E (cpd31246) in ModelSEED biochemistry

formula C21H25N3O2, charge 0, mass 351.1947; SMILES C=CC(C)(C)c1[nH]c2ccccc2c1C[C@@H]1NC(=O)[C@@H]2CCCN2C1=O; InChIKey KUGNSEAHJVSMAJ-IRXDYDNUSA-N

Synonyms: (3S,8aS)-3-{[2-(2-methylbut-3-en-2-yl)-1H-indol-3-yl]methyl}hexahydropyrrolo[1,2-a]pyrazine-1,4-dione; L-prolyl-2-(1,1-dimethylallyl)-L-tryptophan anhydride; cyclo-2-(1,1-dimethylallyl)-L-tryptophyl-L-proline; cyclo-L-prolyl-2-(1,1-dimethylallyl)-L-tryptophan

KEGG C20636; MetaCyc CPD-15273; ChEBI 72948

Formed in:
- DMAPP + Brevianamide F => PPi + Deoxybrevianamide E (rxn40250, EC 2.5.1.109)
Consumed in:
- O2 + H+ + NADH-P-OR-NOP + Deoxybrevianamide E <=> H2O + NAD-P-OR-NOP + 6-hydroxy-deoxybrevianamide E (rxn47145)